Candidate Mus musculus genes, from OCR of the figure and alias matching: thf, Br, H20, oh

Caption: A synthesis pathway yielding an array of macrocyclic compounds. 12, 13 and 14-membered macrocycles can be generated starting from simple, commercially available building blocks. Note that both enantiomers of the chiral oxazolidinone were used to construct macrocycles with the R1 building block in both stereochemical orientations in the solid and solution phase libraries. AML1 (5) was previously reported to bind purified ShhN based on small-molecule microarray (SMM) experiments verified with surface plasmon resonance (SPR).
Paper: Syntheses of aminoalcohol-derived macrocycles leading to a small-molecule binder to and inhibitor of Sonic Hedgehog. Lee F. Peng, et al. Bioorg Med Chem Lett. ;19(22):6319-6325. PMC2796117, S1
Pathway figure: A synthesis pathway yielding an array of macrocyclic compounds
